Disruption, neurotransmitter release leads to Abnormal, Behavior
Key event relationship 3458, AOP-Wiki
Upstream event: Disruption, neurotransmitter release
Downstream event: Abnormal, Behavior

Part of:
- DBDPE-induced inhibition of mitochondrial complex Ⅰ leading to population decline via neurotoxicity and metabotoxicity. (AOP 564)